Reaction: alpha-D-mannopyranose [side 1] + H(+) [side 1] + ADP [side 1] + phosphate [side 1] = alpha-D-mannopyranose [side 2] + ATP [side 1] + H2O [side 1]
Mass and charge balanced. Transport between compartments.

The same reaction in each source database:
- ModelSEED: H2O [inside] + ATP [inside] + alpha-D-Mannose [outside] = ADP [inside] + Phosphate [inside] + H+ [inside] + alpha-D-Mannose [inside]

Names: monosaccharide-transporting ATPase; 3.6.3.17-RXN.ce.metaexp.CPD-13559_CPD-13559; ATP phosphohydrolase (monosaccharide-importing)
EC numbers: 3.6.3.17 (Transferred entry: 7.5.2.8)
Source identifiers: ModelSEED rxn18410
MetaNetX MNXR174732
